MIBiG BGC0003131: Altitudin A

Organism: Bacillus altitudinis ECC22 (NCBI taxon 293387)
Biosynthetic class: ribosomal, RiPP (RiPP type Head-to-tail cyclized peptide; peptidases altB; precursor peptide altA, core LATNLGISRKTAYAAIGVIMTTGDVLTILSLLAVVLGGTGLVTAAMVATAKKLATKHGKKYAAEW)
Locus: CP137888.1, positions 3668842-3672490. Evidence linking the locus to the compound: In vitro expression [doi:10.3390/ijms25042020]
Annotation: completeness complete, quality high, entry retired (validation failed).

Compounds
- Altitudin A: C300H506N78O83S2, 6593.7210 Da; class Macrocyclic; SMILES [H][C@](C(N[C@@](C(N[C@@](C(N[C@@](C(N[C@@](C(NCC(N[C@@](C(N[C@@](C(N[C@@](C(N[C@@](C(N[C@@](C(N[C@@](C(N[C@@](C(N[C@@](C(N[C@@](C(N[C@@](C(NCC(N[C@@](C(N[C@@](C(N[C@@](C(N[C@@](C(N[C@@](C(NCC(N[C@@](C(N[C@@](C(N[C@@](C(N[C@@](C(N[C@@](C(N[C@@](C(N[C@@](C(N[C@@](C(N[C@@](C(N[C@@](C(N[C@@](C(N[C@@](C(N[C@@](C(NCC(NCC(N[C@@](C(NCC(N[C@@](C(N[C@@](C(N[C@@](C(N[C@@](C(N[C@@](C(N[C@@](C(N[C@@](C(N[C@@](C(N[C@@](C(N[C@@](C(N[C@@](C(N[C@@](C(N[C@@](C(N[C@@](C(N[C@@](C(N[C@@](C(N[C@@](C(NCC(N[C@@](C(N[C@@](C(N[C@@](C(N[C@@](C(N[C@@](C(N[C@@](C(N[C@@]1([H])CC2=CNC3=C2C=CC=C3)=O)([H])CCC(O)=O)=O)([H])C)=O)([H])C)=O)([H])Cc4ccc(O)cc4)=O)([H])CCCCN)=O)([H])CCCCN)=O)=O)([H])CC5=CN=CN5)=O)([H])CCCCN)=O)([H])[C@](C)([H])O)=O)([H])C)=O)([H])CC(C)C)=O)([H])CCCCN)=O)([H])CCCCN)=O)([H])C)=O)([H])[C@](C)([H])O)=O)([H])C)=O)([H])C(C)C)=O)([H])CCSC)=O)([H])C)=O)([H])C)=O)([H])[C@](C)([H])O)=O)([H])C(C)C)=O)([H])CC(C)C)=O)=O)([H])[C@](C)([H])O)=O)=O)=O)([H])CC(C)C)=O)([H])C(C)C)=O)([H])C(C)C)=O)([H])C)=O)([H])CC(C)C)=O)([H])CC(C)C)=O)([H])CO)=O)([H])CC(C)C)=O)([H])[C@](C)([H])CC)=O)([H])[C@](C)([H])O)=O)([H])CC(C)C)=O)([H])C(C)C)=O)([H])CC(O)=O)=O)=O)([H])[C@](C)([H])O)=O)([H])[C@](C)([H])O)=O)([H])CCSC)=O)([H])[C@](C)([H])CC)=O)([H])C(C)C)=O)=O)([H])[C@](C)([H])CC)=O)([H])C)=O)([H])C)=O)([H])Cc6ccc(O)cc6)=O)([H])C)=O)([H])[C@](C)([H])O)=O)([H])CCCCN)=O)([H])CCCNC(N)=N)=O)([H])CO)=O)([H])[C@](C)([H])CC)=O)=O)([H])CC(C)C)=O)([H])CC(N)=O)=O)([H])[C@](C)([H])O)=O)([H])C)=O)(NC1=O)CC(C)C; bioactivity: anti-Gram-positive; structure evidence: MS/MS [doi:10.3390/ijms25042020]

Annotated genes
- altA (SA286_18925): precursor peptide
- altB (SA286_18930): transport-related protein
- altC (SA286_18935): Transport-related protein
- altD (SA286_18940): SpoIIM (stage II sporulation protein M) membrane protein
- altE (SA286_18945): Unknown, possibly related to immunity
- altB: protease
- altA: precursor

References: doi:10.3390/ijms25042020